Pathway: L-homocysteine biosynthesis
Organism: Caenorhabditis elegans

Class: Amino-acid biosynthesis

Sub-pathway: L-homocysteine from S-adenosyl-L-homocysteine
Step 1 of 1: Adenosylhomocysteinase, gene ahcy-1, UniProt P27604, EC 3.13.2.1
  S-adenosyl-L-homocysteine + H2O = L-homocysteine + adenosine [RHEA:21708]
  Cofactors: NAD(+)
